groEL1 regulon
Mycobacterium tuberculosis H37Rv, CoryneRegNet 7

Regulator gene: Rv3417c, chaperonin GroEL

Activated targets (1):
Operon starting at Rv3410c
  - groEL1 (Rv3417c), chaperonin GroEL: experimental (Minch et al. 2015), PMID 25581030
